# Phosphate-specific transport system accessory protein PhoU (phoU, b3724, UniProt P0A9K7)

Organism: Escherichia coli K-12 MG1655
General function: regulation of cell growth
Specific function: Part of the phosphate (Pho) regulon, which plays a key role in phosphate homeostasis. Encoded together with proteins of the phosphate-specific transport (Pst) system in the polycistronic pstSCAB-phoU operon. PhoU is essential for the repression of the Pho regulon at high phosphate conditions. In this role, it may bind, possibly as a chaperone, to PhoR, PhoB or a PhoR-PhoB complex to promote dephosphorylation of phospho-PhoB, or inhibit formation of the PhoR-PhoB transitory complex. Is also part of complex networks important for bacterial virulence, tolerance to antibiotics and stress response.

## Gene Ontology
Function: cellular phosphate ion homeostasis; cellular response to antibiotic; cellular response to heat; cellular response to pH; cellular response to phosphate starvation; cellular response to starvation; cytoplasm; extrinsic component of plasma membrane; magnesium ion binding; manganese ion binding; negative regulation of gene expression; negative regulation of ion transmembrane transporter activity; negative regulation of phosphate metabolic process; negative regulation of phosphate transmembrane transport; pathogenesis; phosphate ion transport; protein homodimerization activity; regulation of cell growth